# Dgat1, diacylglycerol O-acyltransferase 1 (Rattus norvegicus)

Lipid-related gene in the LIPID MAPS Proteome Database (LMP012817). Gene ID 84497. UniProt Q9ERM3.

Synonyms: ARAT; Dgat;
Alternate names: diacylglycerol O-acyltransferase 1; diglyceride acyltransferase; diacylglycerol acyltransferase; retinol O-fatty-acyltransferase; acyl-CoA retinol O-fatty-acyltransferase; acyl-coenzyme A:diacylglycerol acyltransferase 1;
Map Location: 7q34
EC Number: 2.3.1.20
Summary: enzyme that catalyzes the final step of triglyceride synthesis; uses diacylglycerol and fatty acyl CoA as substrates [RGD, Feb 2006]
Catalytic Activity: Acyl-CoA + 1,2-diacylglycerol = CoA + triacylglycerol.
Catalytic Activity: Acyl-CoA + retinol = CoA + retinyl ester.
Function: Catalyzes the terminal and only committed step in triacylglycerol synthesis by using diacylglycerol and fatty acyl CoA as substrates. In contrast to DGAT2 it is not essential for survival. May be involved in VLDL (very low density lipoprotein) assembly. Functions as the major acyl-CoA retinol acyltransferase (ARAT) in the skin, where it acts to maintain retinoid homeostasis and prevent retinoid toxicity leading to skin and hair disorders. In liver, plays a role in esterifying exogenous fatty acids to glycerol (By similarity)
Pathway: Lipid metabolism; glycerolipid metabolism.
Similarity: Belongs to the membrane-bound acyltransferase family. Sterol o-acyltransferase subfamily
Subcellular Location: Endoplasmic reticulum membrane {ECO:0000250}; Multi-pass membrane protein .
Subunit: Homodimer or homotetramer
KEGG pathways: Fat digestion and absorption; Glycerolipid metabolism; Metabolic pathways; Retinol metabolism; Triacylglycerol biosynthesis
Reactome pathways: Acyl chain remodeling of DAG and TAG; Fatty acid, triacylglycerol, and ketone body metabolism; Glycerophospholipid biosynthesis; Metabolism; Metabolism of lipids and lipoproteins; Phospholipid metabolism; Triglyceride Biosynthesis
GO function: diacylglycerol O-acyltransferase activity (IDA); diacylglycerol binding (IDA); fatty acid binding (IDA); retinol O-fatty-acyltransferase activity (IEA)
GO process: glycerolipid metabolic process (IDA); insulin secretion (IMP); triglyceride biosynthetic process (IDA)
GO component: endoplasmic reticulum (IEA); integral component of membrane (IEA); intracellular membrane-bounded organelle (IDA)
Domains: Diacylglycerol O-acyltransferase 1; Membrane bound O-acyl transferase, MBOAT; Sterol O-acyltransferase, ACAT/DAG/ARE types